iAF1260: Histidine Metabolism
Organism: Escherichia coli str. K-12 substr. MG1655
10 reactions and 9 genes.

reaction | equation | compartment | EC | gene rule | PMID
PRPPS: Phosphoribosylpyrophosphate synthetase | ATP + Alpha-D-Ribose 5-phosphate <=> AMP + H+ + 5-Phospho-alpha-D-ribose 1-diphosphate | cytosol | 2.7.6.1 | prs | -
ATPPRT: ATP phosphoribosyltransferase | ATP + 5-Phospho-alpha-D-ribose 1-diphosphate => Diphosphate + 1-(5-Phosphoribosyl)-ATP | cytosol | 2.4.2.17 | hisG | -
PRATPP: Phosphoribosyl-ATP pyrophosphatase | H2O + 1-(5-Phosphoribosyl)-ATP => H+ + Diphosphate + 1-(5-Phosphoribosyl)-AMP | cytosol | 3.6.1.31 | hisI | -
PRAMPC: Phosphoribosyl-AMP cyclohydrolase | H2O + 1-(5-Phosphoribosyl)-AMP => 1-(5-Phosphoribosyl)-5-[(5-phosphoribosylamino)methylideneamino]imidazole-4-carboxamide | cytosol | 3.5.4.19 | hisI | -
PRMICI: 1-(5-phosphoribosyl)-5-[(5-phosphoribosylamino)methylideneamino)imidazole-4-carboxamide isomerase | 1-(5-Phosphoribosyl)-5-[(5-phosphoribosylamino)methylideneamino]imidazole-4-carboxamide <=> 5-[(5-phospho-1-deoxyribulos-1-ylamino)methylideneamino]-1-(5-phosphoribosyl)imidazole-4-carboxamide | cytosol | 5.3.1.16 | hisA | -
IG3PS: Imidazole-glycerol-3-phosphate synthase | L-Glutamine + 5-[(5-phospho-1-deoxyribulos-1-ylamino)methylideneamino]-1-(5-phosphoribosyl)imidazole-4-carboxamide => 5-Amino-1-(5-Phospho-D-ribosyl)imidazole-4-carboxamide + D-erythro-1-(Imidazol-4-yl)glycerol 3-phosphate + L-Glutamate + H+ | cytosol | 4.1.3.-, 2.4.2.- | hisF and hisH | -
IGPDH: Imidazoleglycerol-phosphate dehydratase | D-erythro-1-(Imidazol-4-yl)glycerol 3-phosphate => H2O + 3-(Imidazol-4-yl)-2-oxopropyl phosphate | cytosol | 4.2.1.19 | hisB | -
HSTPT: Histidinol-phosphate transaminase | L-Glutamate + 3-(Imidazol-4-yl)-2-oxopropyl phosphate => 2-Oxoglutarate + L-Histidinol phosphate | cytosol | 2.6.1.9 | hisC | -
HISTP: Histidinol-phosphatase | H2O + L-Histidinol phosphate => L-Histidinol + Phosphate | cytosol | 3.1.3.15 | hisB | -
HISTD: Histidinol dehydrogenase | H2O + L-Histidinol + 2 NAD+ => 3 H+ + L-Histidine + 2 NADH | cytosol | 1.1.1.23 | hisD | -

Genes: hisG, hisD, hisB, hisF, hisH, hisC, prs, hisI, hisA